Pathway: S-adenosyl-L-methionine biosynthesis
Organism: Geobacillus sp. (strain WCH70)

Class: Amino-acid biosynthesis

Sub-pathway: S-adenosyl-L-methionine from L-methionine
Step 1 of 1: S-adenosylmethionine synthase, gene metK (GWCH70_2777), UniProt C5D6E9, EC 2.5.1.6
  L-methionine + ATP + H2O = S-adenosyl-L-methionine + phosphate + diphosphate [RHEA:21080]
  Cofactors: Mg(2+), K(+)
  Location: Cytoplasm
  Evidence for the pathway: by sequence model
